# HCMV UL36 to crosstalk between extrinsic and intrinsic apoptotic pathways
KEGG network element N00425, Homo sapiens
Type: Pathogen

Definition
UL36 -| CASP8

Steps
1. UL36 inhibits CASP8.

Perturbants
* K22788 (UL36)  UL36; Cytomegalovirus viral inhibitor of caspase-8-induced apoptosis

Genes
* CASP8; caspase 8 (GeneID 841)

Network maps
* Apoptosis (nt06524)
* Human cytomegalovirus (HCMV) (nt06167)

Pathways
* Human cytomegalovirus infection (hsa05163)

Diseases
* Cytomegalovirus infection (H00368)

References
* Brune W. Inhibition of programmed cell death by cytomegaloviruses. Virus Res 157:144-50 (2011) doi:10.1016/j.virusres.2010.10.012
* Michaelis M et al. Cytomegalovirus infection blocks apoptosis in cancer cells. Cell Mol Life Sci 61:1307-16 (2004) doi:10.1007/s00018-004-3417-4
* Brune W and Andoniou CE. Die Another Day: Inhibition of Cell Death Pathways by Cytomegalovirus. Viruses 9:249 (2017) doi:10.3390/v9090249
